EC 1.13.11.6: 3-hydroxyanthranilate 3,4-dioxygenase

Reaction catalysed:
- 3-hydroxyanthranilate + O2 = (2Z,4Z)-2-amino-3-carboxymuconate 6-semialdehyde
Other names: 3-hydroxyanthranilate oxygenase; 3-hydroxyanthranilic acid dioxygenase; 3-hydroxyanthranilic acid oxidase
Comments:
- The product of the reaction spontaneously rearrange to quinolinic acid (quin).
- Formerly EC 1.13.1.6.
Class: Oxidoreductases (EC 1.-.-.-) > Acting on single donors with incorporation of molecular oxygen (oxygenases). The oxygen incorporated need not be derived from O2 (EC 1.13.-.-) > With incorporation of two atoms of oxygen (EC 1.13.11.-)
Rhea reactions: 3-hydroxyanthranilate + O2 = (2Z,4Z)-2-amino-3-carboxymuconate 6-semialdehyde (RHEA:17953)
Cofactors recorded on its proteins: Fe(2+) (57)
Pathways recorded on its proteins:
- Cofactor biosynthesis; NAD(+) biosynthesis; quinolinate from L-kynurenine (57)

Swiss-Prot proteins (57 in 53 organisms):
- Aspergillus clavatus (strain ATCC 1007 / CBS 513.65 / DSM 816 / NCTC 3887 / NRRL 1 / QM 1276 / 107): bna1-1 (A1C408), bna1-2 (A1C874)
- Aspergillus fischeri (strain ATCC 1020 / DSM 3700 / CBS 544.65 / FGSC A1164 / JCM 1740 / NRRL 181 / WB 181) (Neosartorya fischeri): bna1 (A1DB76)
- Aspergillus fumigatus (strain ATCC MYA-4609 / CBS 101355 / FGSC A1100 / Af293) (Neosartorya fumigata): bna1-1 (Q4WCF1), bna1-2 (Q4WZC3)
- Aspergillus fumigatus (strain CBS 144.89 / FGSC A1163 / CEA10) (Neosartorya fumigata): bna1-1 (B0Y9Z9), bna1-2 (B0XVP0)
- Aspergillus niger (strain ATCC MYA-4892 / CBS 513.88 / FGSC A1513): bna1 (A2R8S7)
- Aspergillus oryzae (strain ATCC 42149 / RIB 40) (Yellow koji mold): bna1-1 (Q2UHT9), bna1-2 (Q2UB88)
- Aspergillus terreus (strain NIH 2624 / FGSC A1156): bna1 (Q0D1U6)
- Bacillus cereus (strain 03BB102): nbaC (C1ERL1)
- Bacillus cereus (strain ATCC 10987 / NRS 248): nbaC (Q739J0)
- Bacillus thuringiensis (strain Al Hakam): nbaC (A0RD64)
- Bos taurus (Bovine): HAAO (Q0VCA8)
- Brucella anthropi (strain ATCC 49188 / DSM 6882 / CCUG 24695 / JCM 21032 / LMG 3331 / NBRC 15819 / NCTC 12168 / Alc 37) (Ochrobactrum anthropi): nbaC (A6X798)
- Burkholderia cenocepacia (strain ATCC BAA-245 / DSM 16553 / LMG 16656 / NCTC 13227 / J2315 / CF5610) (Burkholderia cepacia (strain J2315)): nbaC (B4EFS7)
- Burkholderia lata (strain ATCC 17760 / DSM 23089 / LMG 22485 / NCIMB 9086 / R18194 / 383): nbaC (Q39LI1)
- Caenorhabditis briggsae: haao-1 (Q60W34)
- Caenorhabditis elegans: haao-1 (Q19341)
- Candida albicans (strain SC5314 / ATCC MYA-2876) (Yeast): BNA1 (Q59K86)
- Chaetomium globosum (strain ATCC 6205 / CBS 148.51 / DSM 1962 / NBRC 6347 / NRRL 1970) (Soil fungus): BNA1 (Q2HD63)
- Coccidioides immitis (strain RS) (Valley fever fungus): BNA1 (Q1E5I0)
- Cryptococcus deneoformans (strain B-3501A) (Cryptococcus neoformans var. neoformans serotype D): BNA1 (P0CL87)
- Cryptococcus deneoformans (strain JEC21 / ATCC MYA-565) (Cryptococcus neoformans var. neoformans serotype D): BNA1 (P0CL86)
- Cupriavidus metallidurans (strain ATCC 43123 / DSM 2839 / NBRC 102507 / CH34) (Ralstonia metallidurans): nbaC (Q1LCS4)
- Cupriavidus pinatubonensis (strain JMP 134 / LMG 1197) (Cupriavidus necator (strain JMP 134)): nbaC (Q46PT7)
- Danio rerio (Zebrafish) (Brachydanio rerio): haao (Q5U3F8)
- Dictyostelium discoideum (Social amoeba): haao (Q54S02)
- Eremothecium gossypii (strain ATCC 10895 / CBS 109.51 / FGSC 9923 / NRRL Y-1056) (Yeast) (Ashbya gossypii): BNA1 (Q75CP6)
- Homo sapiens (Human): HAAO (P46952)
- Jannaschia sp. (strain CCS1): nbaC (Q28SE8)
- Lodderomyces elongisporus (strain ATCC 11503 / CBS 2605 / JCM 1781 / NBRC 1676 / NRRL YB-4239) (Yeast) (Saccharomyces elongisporus): BNA1 (A5E0Z9)
- Meyerozyma guilliermondii (strain ATCC 6260 / CBS 566 / DSM 6381 / JCM 1539 / NBRC 10279 / NRRL Y-324) (Yeast) (Candida guilliermondii): BNA1 (A5DLW3)
- Mus musculus (Mouse): Haao (Q78JT3)
- Mycosarcoma maydis (Corn smut fungus) (Ustilago maydis): BNA1 (Q4P2Q7)
- Nematostella vectensis (Starlet sea anemone): v1g178517 (A7RIT9)
- Neurospora crassa (strain ATCC 24698 / 74-OR23-1A / CBS 708.71 / DSM 1257 / FGSC 987): bna1 (Q7SDX3)
- Paraburkholderia phytofirmans (strain DSM 17436 / LMG 22146 / PsJN) (Burkholderia phytofirmans): nbaC (B2T2S5)
- Podospora anserina (strain S / ATCC MYA-4624 / DSM 980 / FGSC 10383) (Pleurage anserina): BNA1 (B2AAJ5)
- Pseudomonas fluorescens: nbaC (Q83V26)
- Pyricularia oryzae (strain 70-15 / ATCC MYA-4617 / FGSC 8958) (Rice blast fungus) (Magnaporthe oryzae): BNA1 (A4REV8)
- Rattus norvegicus (Rat): Haao (P46953)
- Ruegeria pomeroyi (strain ATCC 700808 / DSM 15171 / DSS-3) (Silicibacter pomeroyi): nbaC (Q5LSJ4)
- Saccharomyces cerevisiae (strain ATCC 204508 / S288c) (Baker's yeast): BNA1 (P47096)
- Scheffersomyces stipitis (strain ATCC 58785 / CBS 6054 / NBRC 10063 / NRRL Y-11545) (Yeast) (Pichia stipitis): BNA1 (A3LP72)
- Shewanella woodyi (strain ATCC 51908 / MS32): nbaC (B1KJM7)
- Xanthomonas campestris pv. campestris (strain 8004): nbaC (Q4UT95)
- Xanthomonas campestris pv. campestris (strain ATCC 33913 / DSM 3586 / NCPPB 528 / LMG 568 / P 25): nbaC (Q8PAD0)
- Xanthomonas campestris pv. campestris (strain B100): nbaC (B0RUZ7)
- Xanthomonas citri pv. citri (strain 306): nbaC (Q8PM31)
- Xanthomonas euvesicatoria pv. vesicatoria (strain 85-10) (Xanthomonas campestris pv. vesicatoria): nbaC (Q3BV37)
- Xanthomonas oryzae pv. oryzae (strain KACC10331 / KXO85): nbaC (Q5H043)
- Xanthomonas oryzae pv. oryzae (strain MAFF 311018): nbaC (Q2P320)
- Xenopus laevis (African clawed frog): haao (Q6P7I0)
- Xenopus tropicalis (Western clawed frog) (Silurana tropicalis): haao (Q6DIZ0)
- Yarrowia lipolytica (strain CLIB 122 / E 150) (Yeast) (Candida lipolytica): BNA1 (Q6CFX1)
